Reaction: nitrite + Hydroxybenzoquinone + NADP(+) + H2O = 4-nitrocatechol + O2 + NADPH
Mass and charge balanced.
Compounds:
- nitrite (MNXM107; chebi:16301), NO2, charge -1, SMILES O=N[O-]
- Hydroxybenzoquinone (MNXM1364739; seedM:cpd04378), C6H3O3, charge -1, SMILES O=C1C=CC(=O)C(=O)[CH-]1
- NADP(+) (MNXM5; chebi:58349), C21H25N7O17P3, charge -3, SMILES NC(=O)C1=CC=C[N+]([C@@H]2O[C@H](COP(=O)([O-])OP(=O)([O-])OC[C@H]3O[C@@H](N4C=NC5=C4N=CN=C5N)[C@H](OP(=O)([O-])[O-])[C@@H]3O)[C@@H](O)[C@H]2O)=C1
- H2O (WATER; mnx:WATER), H2O, charge 0, SMILES [H]O[H]
- 4-nitrocatechol (MNXM1982; chebi:57730), C6H4NO4, charge -1, SMILES O=[N+]([O-])C1=CC=C([O-])C(O)=C1
- O2 (MNXM735438; chebi:15379), O2, charge 0, SMILES O=O
- NADPH (MNXM738702; chebi:57783), C21H26N7O17P3, charge -4, SMILES NC(=O)C1=CN([C@@H]2O[C@H](COP(=O)([O-])OP(=O)([O-])OC[C@H]3O[C@@H](N4C=NC5=C4N=CN=C5N)[C@H](OP(=O)([O-])[O-])[C@@H]3O)[C@@H](O)[C@H]2O)C=CC1

The same reaction in each source database:
- ModelSEED: NADPH + O2 + 4-Nitrocatechol = H2O + NADP + Nitrite + Hydroxybenzoquinone

Names: 4-nitrocatechol monooxygenase; RXN-11965.c.metaexp.NADP_NADPH

Source identifiers: ModelSEED rxn37098
MetaNetX MNXR198337
